Functional roles, each with the reactions it catalyses.

Undecaprenyl diphosphate synthase (EC 2.5.1.31)
  Isopentenyldiphosphate + Farnesyldiphosphate => PPi + trans,trans,cis-Geranylgeranyl diphosphate (rxn03843)
  8 Isopentenyldiphosphate + Farnesyldiphosphate => 8 PPi + Bactoprenyl diphosphate (rxn09345)
1-deoxy-D-xylulose 5-phosphate reductoisomerase (EC 1.1.1.267)
  NADP + 2-C-methyl-D-erythritol4-phosphate <=> NADPH + H+ + 1-deoxy-D-xylulose5-phosphate (rxn03958)
1-hydroxy-2-methyl-2-(E)-butenyl 4-diphosphate synthase (EC 1.17.7.1)
  NADH + 2-C-methyl-D-erythritol2-4-cyclodiphosphate => H2O + NAD + 1-Hydroxy-2-methyl-2-butenyl 4-diphosphate (rxn05293)

The SEED subsystem above is CBSS-83331.1.peg.3039.
Class: Clustering-based subsystems > Isoprenoid/cell wall biosynthesis: PREDICTED UNDECAPRENYL DIPHOSPHATE PHOSPHATASE